SPO21 (SGD:S000005451)
Organism: Saccharomyces cerevisiae S288C
Type: Gene Ontology causal activity model

Annotated activities:
- SPO21 acts in meiotic cell cycle [PMID 11973299]
- SPO21 acts in ascospore-type prospore membrane formation [PMID 10899120]
- SPO21 has structural molecule activity [PMID 12796288]
Other statements:
- SPO21 (located in meiotic spindle pole body) [PMID 10899120]
- SPO21 (located in spindle pole body) [PMID 24390141]